Intestinal absorption and transport mechanism of butyrate
A Review of Nutritional Regulation of Intestinal Butyrate Synthesis: Interactions Between Dietary Polysaccharides and Proteins. Meiyu Yuan, et al. Foods. 2025 Nov;14(21). PMC12607390, F2

Schematic diagram of intestinal absorption and transport mechanism of butyrate. This figure shows that butyrate, produced by intestinal microbial fermentation, is absorbed by colonic epithelial cells through apical membrane transporters (MCT1, SMCT1). It is primarily utilized as an energy substrate to generate ATP via β-oxidation. Butyrate functions as a signaling molecule to activate G protein-coupled receptors (GPR41, GPR43, GPR109A). This activation regulates the release of anti-inflammatory factors (IL-18), energy sensing pathways (AMPK), and inflammatory responses (NF-κB), ultimately coordinating local immune cell function and distal organ metabolism
